MRGPRF (MAS-related GPR, member F)
Signalling relations curated in SPIKE. Organism: Homo sapiens.

- Member of: Rhodopsin-delta (family)